SynGO synapse annotation of IL1RAPL1
GO-CAM causal activity model. Organism: Homo sapiens.
Rationale: 7/6/2017 Pim Fig.3: The extracellular domain of IL1RAPL1 interacts with that of PTPδ. Fig.6: The IL1RAPL1/PTPδ complex recruits RhoGAP2 to synapses. Fig.5: RhoGAP2 increases the number of synapses and the accumulation of endogenous synaptic proteins. - PTPδ is a presynaptic protein, IL1RAPL1 is a postsynaptic protein, the complex formation can be seen as a handshaking between synaptic compartment and is considered as a 'signal'. The term 'trans-synaptic signaling by trans-synaptic complex (GO:0099545)' was applied.. Experimental description: IL1RAPL1 was overexpressed in rat hippocampal neurons Literal form M&M "Cell culture, transfection, staining and quantification of primary rat hippocampal neurons Low-density hippocampal neuronal cultures were prepared from E18-E19 rat hippocampi as previously described with minor modifications" 7/6/2017 Pim - Species of the over-expressed protein is traced back to **human** species via mRNA accession number AF284435 in PMID:20096586. literal: "Original, full-length cDNA construct of IL1RAPL1 was obtained by J. Sims (Amgen) (AF284435, aa 1-696). "

Annotated activities:
1. activity of IL1RAPL1 [PMID 21926414]
   part of: trans-synaptic signaling by trans-synaptic complex (occurs in glutamatergic synapse (part of hippocampal formation)) [PMID 21926414]

Gene products: IL1RAPL1